pathway: Vitamin B6 metabolism

ModelSEED model template for Gram-negative bacteria, version 7. Each reaction is followed by the functional roles that bring it into a model.

H2O + NAD + D-Erythrose4-phosphate => NADH + 2 H+ + 4-Phosphoerythronate (rxn01331; conditional)
  requires: D-erythrose-4-phosphate dehydrogenase (EC 1.2.1.72)
NAD + 4-Phosphoerythronate <=> NADH + H+ + 2-Oxo-3-hydroxy-4-phosphobutanoate (rxn02939; conditional)
  requires: Erythronate-4-phosphate dehydrogenase (EC 1.1.1.290) OR 4-phosphoerythronate dehydrogenase (EC 1.1.1.290)
2-Oxoglutarate + 4-(Phosphonooxy)-threonine <=> L-Glutamate + 2-Oxo-3-hydroxy-4-phosphobutanoate (rxn03445; conditional)
  requires: Phosphoserine aminotransferase (EC 2.6.1.52)
H+ + 3-Hydroxy-2-methylpyridine-4,5-dicarboxylate => CO2 + 3-Hydroxy-2-methylpyridine-5-carboxylate (rxn02477; conditional)
NADH + O2 + 3-Hydroxy-2-methylpyridine-5-carboxylate => NAD + 2-(Acetamidomethylene)succinate (rxn02427; conditional)
2 H2O + H+ + 2-(Acetamidomethylene)succinate => CO2 + NH3 + Acetate + 4-Oxobutanoate (rxn01205; conditional)
  requires: 2-(acetamidomethylene)succinate hydrolase (EC 3.5.1.29)
H+ + 5-Pyridoxate <=> H2O + 5-Pyridoxolactone (rxn03149; gapfilling)
NADPH + O2 + 5-Pyridoxate => NADP + 2-(Acetamidomethylene)-3-(hydroxymethyl)succinate (rxn03139; conditional)
2 H2O + H+ + 2-(Acetamidomethylene)-3-(hydroxymethyl)succinate => CO2 + NH3 + Acetate + 2-(Hydroxymethyl)-4-oxobutanoate (rxn03048; conditional)
H2O + 4-(Phosphonooxy)-threonine => Phosphate + 4-Hydroxy-L-threonine (rxn03446; conditional)
  requires: Threonine synthase (EC 4.2.3.1)
NAD + 4-(Phosphonooxy)-threonine <=> NADH + H+ + 2-Amino-3-oxo-4-phosphonooxybutyrate (rxn03951; conditional)
  requires: 4-hydroxythreonine-4-phosphate dehydrogenase (EC 1.1.1.262)
H+ + 2-Amino-3-oxo-4-phosphonooxybutyrate => CO2 + 3-Amino-2-oxopropyl phosphate (rxn05116; conditional)
1-deoxy-D-xylulose5-phosphate + 3-Amino-2-oxopropyl phosphate => 2 H2O + Phosphate + H+ + Pyridoxine phosphate (rxn04070; conditional)
  requires: Pyridoxine 5'-phosphate synthase (EC 2.6.99.2)
O2 + Pyridoxine phosphate => Pyridoxal phosphate + H2O2 (rxn00209; conditional)
  requires: Pyridoxamine 5'-phosphate oxidase (EC 1.4.3.5)
H2O + Pyridoxal phosphate => Phosphate + Pyridoxal (rxn00123; conditional)
  requires: Phosphatase YbhA (EC 3.1.3.-) AND HMP-PP hydrolase (pyridoxal phosphatase) Cof, detected in genetic screen for thiamin metabolic genes AND HAD phosphatase YigL AND Phosphatase NagD predicted to act in N-acetylglucosamine utilization subsystem AND HMP-PP hydrolase (pyridoxal phosphatase) Cof, detected in genetic screen for thiamin metabolic genes (PMID:15292217)
ATP + Pyridoxal => ADP + Pyridoxal phosphate + H+ (rxn00124; conditional)
  requires: Pyridoxal kinase (EC 2.7.1.35) OR Novel pyridoxal kinase, thiD family (EC 2.7.1.35)
Pyruvate + Pyridoxamine phosphate <=> Pyridoxal phosphate + D-Alanine (rxn00848; conditional)
2-Oxoglutarate + Pyridoxamine phosphate <=> Pyridoxal phosphate + D-Glutamate (rxn01154; conditional)
2-Oxoglutarate + PM <=> D-Glutamate + Pyridoxal (rxn04071; conditional)
NAD + Pyridoxal <=> NADH + H+ + 4-Pyridoxolactone (rxn01248; conditional)
  requires: Pyridoxal 4-dehydrogenase (EC 1.1.1.107)
H2O + 4-Pyridoxolactone <=> H+ + 4-Pyridoxate (rxn02145; conditional)
  requires: 4-pyridoxolactonase (EC 3.1.1.27)
NAD + 4-Pyridoxate <=> NADH + H+ + 5-Formyl-3-hydroxy-2-methylpyridine-4-carboxylate (rxn11565; gapfilling)
L-Glutamine + Glyceraldehyde3-phosphate + D-Ribulose5-phosphate => 3 H2O + Phosphate + Pyridoxal phosphate + L-Glutamate + H+ (rxn05144; conditional)
  requires: Pyridoxal 5'-phosphate synthase (glutamine hydrolyzing), synthase subunit (EC 4.3.3.6) AND Pyridoxal 5'-phosphate synthase (glutamine hydrolyzing), glutaminase subunit (EC 4.3.3.6)
H2O + O2 + Pyridoxamine phosphate => NH3 + Pyridoxal phosphate + H2O2 (rxn00208; conditional)
  requires: Pyridoxamine 5'-phosphate oxidase (EC 1.4.3.5)
NADP + Pyridoxol <=> NADPH + H+ + Pyridoxal (rxn01249; conditional)
  requires: Pyridoxine 4-dehydrogenase PhxI (EC 1.1.1.65)
H2O + O2 + Pyridoxal => H2O2 + H+ + 4-Pyridoxate (rxn11559; conditional)
H2O + O2 + PM => NH3 + H2O2 + Pyridoxal (rxn01251; conditional)
Pyruvate + PM <=> L-Alanine + Pyridoxal (rxn01253; conditional)
  requires: Pyridoxamine-pyruvate aminotransferase (EC 2.6.1.30)
Oxaloacetate + PM <=> L-Aspartate + Pyridoxal (rxn01254; conditional)
O2 + Pyridoxol => H2O2 + Pyridoxal (rxn01252; conditional)
  requires: Pyridoxine 4-oxidase (EC 1.1.3.12)
ATP + Pyridoxol => ADP + H+ + Pyridoxine phosphate (rxn01396; conditional)
  requires: Pyridoxal kinase (EC 2.7.1.35)
H2O + Pyridoxine phosphate => Phosphate + Pyridoxol (rxn01398; conditional)
O2 + Pyridoxol => H2O2 + Isopyridoxal (rxn01397; conditional)
ATP + PM => ADP + H+ + Pyridoxamine phosphate (rxn01807; conditional)
  requires: Pyridoxal kinase (EC 2.7.1.35) OR Novel pyridoxal kinase, thiD family (EC 2.7.1.35)
Phosphate + PM <=> H2O + Pyridoxamine phosphate (rxn01808; conditional)
NADPH + O2 + 3-Hydroxy-2-methylpyridine-5-carboxylate => NADP + 2-(Acetamidomethylene)succinate (rxn02428; conditional)